MNXR206077: reaction in the MetaNetX namespace

Reaction: Methionyl-Tryptophanyl-Phenylalanine (MNXM1560680) + 2 H2O (WATER) = L-methionine (MNXM738804) + L-tryptophan (MNXM741553) + L-phenylalanine (MNXM741664)
Mass and charge balanced.
Compounds:
- Methionyl-Tryptophanyl-Phenylalanine (MNXM1560680; vmhM:mettrpphe), C25H30N4O4S, charge 0, SMILES CSCCC(N)C(O)=NC(CC1=CNC2=CC=CC=C12)C(O)=NC(CC1=CC=CC=C1)C(=O)O
- H2O (WATER; mnx:WATER), H2O, charge 0, SMILES [H]O[H]
- L-methionine (MNXM738804; chebi:57844), C5H11NO2S, charge 0, SMILES CSCC[C@H]([NH3+])C(=O)[O-]
- L-tryptophan (MNXM741553; chebi:57912), C11H12N2O2, charge 0, SMILES [NH3+][C@@H](CC1=CNC2=C1C=CC=C2)C(=O)[O-]
- L-phenylalanine (MNXM741664; chebi:58095), C9H11NO2, charge 0, SMILES [NH3+][C@@H](CC1=CC=CC=C1)C(=O)[O-]

The same reaction in each source database:
- VMH METTRPPHEr: 2 Water + Methionyl-Tryptophanyl-Phenylalanine => L-methionine + L-tryptophan + L-phenylalanine
